Regulon: SCO5819 regulon
Organism: Streptomyces coelicolor A3(2)
Source: Abasy Atlas

Activated targets (12):
- sigF (SCO4035), RNA polymerase sigma factor: weak evidence
- SCO5318, polyketide beta-ketoacyl synthase alpha: weak evidence
- SCO3886: weak evidence
- SCO5320, whiE protein I: weak evidence
- SCO5314, whiE protein VII: weak evidence
- SCO5317, polyketide beta-ketoacyl synthase beta: weak evidence
- SCO5316, acyl carrier protein: weak evidence
- SCO5319, whiE protein II: weak evidence
- SCO5315, polyketide cyclase: weak evidence
- ftsZ (SCO2082): weak evidence
- ftsY (SCO5580): weak evidence
- SCO5321, polyketide hydroxylase: weak evidence

Repressed targets (2):
- SCO5819, sporulation transcription factor, WhiH: weak evidence
- SCO6029, two-component regulator: weak evidence
